hVps34 Complex II (Vps34 Class III PI3K complex with UVRAG)
Signalling relations curated in SPIKE. Organism: Homo sapiens.
localizes to endosomes, probably functional in endocytosis and late stages of autophagosome trafficking

- Complex with members: BECN1, PIK3C3, UVRAG, PIK3R4
- Downstream: hVps34 Complex II activates (+) PIP3 by phosphorylation. PI3K phosphorylates PtdIns [Itakura 2009, PMID 19223761] [Itakura 2008, PMID 18843052]
- Downstream: hVps34 Complex II activates (+) PI3P by phosphorylation. PI3K phosphorylates phosphatidyl inositol to form PI(3)P [Itakura 2008, PMID 18843052] [Itakura 2009, PMID 19223761]
- Downstream: hVps34 Complex II activates (+) ATG9A. Promotes fission of Golgi to produce Atg9-vesicles; trafficking of Atg9 from TGN to peripheral vesicles that are positive for LC3-II and Atg16L; requires Bif-1 [Takahashi 2011, PMID 21068542]
- Downstream: hVps34 Complex II activates (+) the regulation of Atg9 membranes by TGN, acting on TGN [Takahashi 2011, PMID 21068542]
- Interacts with: Endosome [PMID 18843052, 19223761]